# Very-long-chain trans-2,3-dehydroacyl-CoA
KEGG compound C20879

## Properties
  Formula: C26H41N7O17P3SR

## Reactions
  Very-long-chain (3R)-3-hydroxyacyl-CoA <=> Very-long-chain trans-2,3-dehydroacyl-CoA + H2O (R10827, EC 4.2.1.134)
  Very-long-chain acyl-CoA + NADP+ <=> Very-long-chain trans-2,3-dehydroacyl-CoA + NADPH + H+ (R10828, EC 1.3.1.93)

## Pathways
  Fatty acid elongation (map00062)
  Metabolic pathways (map01100)
  Biosynthesis of secondary metabolites (map01110)

## Comment
  Generic compound in reaction hierarchy

## Cross-references
  PubChem: 254741345
